Pathway: L-arginine biosynthesis
Organism: Escherichia coli (strain SE11)

Class: Amino-acid biosynthesis

Regulator: Arginine repressor, gene argR (ECSE_3516), UniProt B6I1V5
  Location: Cytoplasm
  Function: Regulates arginine biosynthesis genes.

Sub-pathway: L-ornithine from N(2)-acetyl-L-ornithine (linear)
Step 1 of 1: Acetylornithine deacetylase, gene argE (ECSE_4250), UniProt B6I5H3, EC 3.5.1.16
  N(2)-acetyl-L-ornithine + H2O = L-ornithine + acetate [RHEA:15941]
  Cofactors: Zn(2+), Co(2+), glutathione
  Location: Cytoplasm
  Function: Catalyzes the hydrolysis of the amide bond of N(2)-acetylated L-amino acids. Cleaves the acetyl group from N-acetyl-L-ornithine to form L-ornithine, an intermediate in L-arginine biosynthesis pathway, and a branchpoint in the synthesis of polyamines.
  Evidence for the pathway: by sequence model

Sub-pathway: L-arginine from L-ornithine and carbamoyl phosphate
Step 2 of 3: Argininosuccinate synthase, gene argG (ECSE_3457), UniProt B6I1P6, EC 6.3.4.5
  L-citrulline + L-aspartate + ATP = 2-(N(omega)-L-arginino)succinate + AMP + diphosphate + H(+) [RHEA:10932]
  Location: Cytoplasm
  Evidence for the pathway: by sequence model
Step 3 of 3: Argininosuccinate lyase, gene argH (ECSE_4253), UniProt B6I5H6, EC 4.3.2.1
  2-(N(omega)-L-arginino)succinate = fumarate + L-arginine [RHEA:24020]
  Location: Cytoplasm
  Evidence for the pathway: by sequence model

Sub-pathway: N(2)-acetyl-L-ornithine from L-glutamate
Step 2 of 4: Acetylglutamate kinase, gene argB (ECSE_4252), UniProt B6I5H5, EC 2.7.2.8
  N-acetyl-L-glutamate + ATP = N-acetyl-L-glutamyl 5-phosphate + ADP [RHEA:14629]
  Location: Cytoplasm
  Evidence for the pathway: by sequence model
